MNXR159682: reaction in the MetaNetX namespace

Reaction: Corrinoid Fe-S protein + (6S)-5-methyl-5,6,7,8-tetrahydrofolate = Methylated corrinoid Fe-S protein + (6S)-5,6,7,8-tetrahydrofolate
Not balanced or not checked.
Compounds:
- Corrinoid Fe-S protein (MNXM1092976; biggM:fes)
- (6S)-5-methyl-5,6,7,8-tetrahydrofolate (MNXM1363963; chebi:18608), C20H23N7O6, charge -2, SMILES CN1C2=C(N=C(N)NC2=O)NC[C@@H]1CNC1=CC=C(C(=O)N[C@@H](CCC(=O)[O-])C(=O)[O-])C=C1
- Methylated corrinoid Fe-S protein (MNXM1092977; biggM:fesm)
- (6S)-5,6,7,8-tetrahydrofolate (MNXM1103936; chebi:57453), C19H21N7O6, charge -2, SMILES NC1=NC2=C(N[C@@H](CNC3=CC=C(C(=O)N[C@@H](CCC(=O)[O-])C(=O)[O-])C=C3)CN2)C(=O)N1

The same reaction in each source database:
- BiGG MHFMT: 5,6,7,8-Tetrahydrofolate + Methylated corrinoid Fe-S protein = 5-Methyltetrahydrofolate + H+ + Corrinoid Fe-S protein
